Organism: Escherichia coli K-12 MG1655
General function: bacterial-type flagellum-dependent cell motility
Specific function: Structural component of flagellum, the bacterial motility apparatus. Part of the rod structure of flagellar basal body (By similarity).

Gene Ontology:
Function: bacterial-type flagellum basal body; bacterial-type flagellum-dependent cell motility

Protein: Flagellar basal body rod protein FlgB (flgB, b1073, UniProt P0ABW9)